Organism: Homo sapiens
Source: miRTarBase
Content: experimentally tested microRNA to target interactions; genes are those of the organism named

Weak evidence from HITS-CLIP, PMID 19536157 (2):
NELL2, PTDSS2

Weak evidence from HITS-CLIP, PMID 23313552 (4):
- FGD4 (FYVE, RhoGEF and PH domain containing 4)
- FTO (FTO alpha-ketoglutarate dependent dioxygenase)
- DARS2 (aspartyl-tRNA synthetase 2, mitochondrial)
- PDE4D (phosphodiesterase 4D)

Weak evidence from HITS-CLIP, PMID 23706177 (6):
- CDKAL1 (CDKAL1 threonylcarbamoyladenosine tRNA methylthiotransferase)
- COX6B1 (cytochrome c oxidase subunit 6B1)
- KATNAL1 (katanin catalytic subunit A1 like 1)
- PRIM2 (DNA primase subunit 2)
- RFC2 (replication factor C subunit 2)
- STAT2 (signal transducer and activator of transcription 2)

Weak evidence from HITS-CLIP, PMID 23824327 (19):
ELP6, EXOSC6, MICOS10, PLEKHA2, CRISPLD2, AGO1, RD3, MANSC1, RESF1, ZC3H12B, EIF1AD, DARS1, STIL, LRIG2, KLK2, SLC33A1, FMO4, TAF1B, KLRD1

Weak evidence from PAR-CLIP, PMID 20371350 (3):
NCAPH, SULT1B1, ZBTB37

Weak evidence from PAR-CLIP, PMID 21572407 (12):
- CHIC1 (cysteine rich hydrophobic domain 1)
- EIF5A (eukaryotic translation initiation factor 5A)
- EIF5AL1 (eukaryotic translation initiation factor 5A like 1)
- ENPP4 (ectonucleotide pyrophosphatase/phosphodiesterase 4)
- GPR27 (G protein-coupled receptor 27)
- ITGA3 (integrin subunit alpha 3)
- MDM2 (MDM2 proto-oncogene)
- POLDIP3 (DNA polymerase delta interacting protein 3)
- SAE1 (SUMO1 activating enzyme subunit 1)
- SESN2 (sestrin 2)
- XIAP (X-linked inhibitor of apoptosis)
- ZSWIM6 (zinc finger SWIM-type containing 6)

Weak evidence from PAR-CLIP, PMID 22012620 (3):
NUP93 PPP1R3B GJA1

Weak evidence from PAR-CLIP, PMID 22100165 (1):
CPPED1

Weak evidence from PAR-CLIP, PMID 23446348 (12):
MCM8, H2BC17, MRPL52, IKZF3, ADAMTS4, POLR2F, TYW5, TNK2, IER3, SLIT1, SOD2, TOGARAM2

Weak evidence from PAR-CLIP, PMID 23592263 (17):
- SLC35F6 (solute carrier family 35 member F6)
- ZER1 (zyg-11 related cell cycle regulator)
- MTUS1 (microtubule associated scaffold protein 1)
- FAM168A (family with sequence similarity 168 member A)
- ABHD14B (abhydrolase domain containing 14B)
- SOCS1 (suppressor of cytokine signaling 1)
- OLR1 (oxidized low density lipoprotein receptor 1)
- ALG9 (ALG9 alpha-1,2-mannosyltransferase)
- COL8A1 (collagen type VIII alpha 1 chain)
- RAX (retina and anterior neural fold homeobox)
- PHYKPL (5-phosphohydroxy-L-lysine phospho-lyase)
- VPS33A (VPS33A core subunit of CORVET and HOPS complexes)
- STARD7 (StAR related lipid transfer domain containing 7)
- CASP16P (caspase 16, pseudogene)
- TOR1AIP2 (torsin 1A interacting protein 2)
- SLC25A34 (solute carrier family 25 member 34)
- GABPB1 (GA binding protein transcription factor subunit beta 1)

Weak evidence from PAR-CLIP, PMID 24398324 (2):
ACVR1B CAND1

Weak evidence from PAR-CLIP, PMID 26701625 (8):
ATAD3C, LDB1, PTPRJ, UNC5B, RHBDF2, JUNB, HSPG2, NCEH1

Weak evidence from PAR-CLIP, PMID 27292025 (5):
SNTB2 NPFFR1 MED28 WNT8B PRPS1

microRNA: hsa-miR-4266
